Curated chemical-gene interactions, Comparative Toxicogenomics Database
Organism: Homo sapiens

Interactions in context:
- CYP1A1 protein results in increased metabolism of the compound (PMID 15144223)
- CYP1A1 protein results in increased oxidation of the compound (PMID 17159769, 21218109)
- CYP2B6 protein results in increased metabolism of the compound (PMID 15144223)
- CYP2B6 protein results in increased oxidation of the compound (PMID 17159769, 21218109)
- CYP2C19 protein results in increased oxidation of the compound (PMID 21218109)
- CYP2C9 protein results in increased oxidation of the compound (PMID 21218109)
- CYP2E1 protein results in increased metabolism of the compound (PMID 15144223)
- CYP2E1 protein results in increased oxidation of the compound (PMID 17159769, 21218109)
- XDH protein results in increased reduction of the compound (PMID 14729594)

Compound: 2-nitroanisole (MeSH C005328)
